Automatic matches of the figure's words to Homo sapiens gene names (unchecked): VHL, TSC2, PTEN, SETD2, BAP1, SMARCA4

Caption: The finding of genomic heterogeneity of clear cell renal cell carcinoma (CCRCC) has profound implications, not only for our understanding of the critical factors associated with the initiation and evolution of this disease, but also for the development of effective targeted therapeutic strategies. This diagram shows genomic heterogeneity that can be found within different regions of a CCRCC. The ‘truncal’ VHL gene is mutated in all regions, and could be targeted with with agents such as sunitinib, pazopanib or axitinib. The ‘branch’ mutations, present in selected regions of the tumour, can occur in genes for which potential targeted therapies exist, or in genes for which no current targeted treatment exists, such as SETD2, BAP1 or SMARCA4. Thus, the most effective strategy may involve combinatorial approaches targeting the ‘truncal’ VHL-HIF pathway, or a more global strategy that includes targeting ‘branch’ chromatin remodeling gene pathways.
Paper: Decade in Review-Kidney Cancer Kidney cancer's decade—discoveries, therapies and opportunities. W. Marston Linehan, et al. Nat Rev Urol. ;11(11):614-616. PMC4551447, Figure 1
Pathway figure: Decade in Review-Kidney Cancer Kidney cancer's decade—discoveries, therapies and opportunities
